MNXR193715: reaction in the MetaNetX namespace

Reaction: UDP (MNXM1102128) + beta-D-Glc-(1->6)-[beta-D-GlcA-(1->4)]-alpha-D-Gal-(1->6)-alpha-D-Man-(1->2)-alpha-D-Man-(1->3)-alpha-D-GalNAc-PP-Und (MNXM1132772) + H(+) (MNXM1) = beta-D-GlcA-(1->4)-alpha-D-Gal-(1->6)-alpha-D-Man-(1->2)-alpha-D-Man-(1->3)-alpha-D-GalNAc-PP-Und (MNXM1132767) + UDP-alpha-D-glucose (MNXM1364019)
Mass and charge balanced.
Compounds:
- UDP (MNXM1102128; chebi:58223), C9H11N2O12P2, charge -3, SMILES O=C1C=CN([C@@H]2O[C@H](COP(=O)([O-])OP(=O)([O-])[O-])[C@@H](O)[C@H]2O)C(=O)N1
- beta-D-Glc-(1->6)-[beta-D-GlcA-(1->4)]-alpha-D-Gal-(1->6)-alpha-D-Man-(1->2)-alpha-D-Man-(1->3)-alpha-D-GalNAc-PP-Und (MNXM1132772; metacycM:CPD-24156), C93H150NO38P2, charge -3, SMILES CC(=O)N[C@H]1[C@@H](OP(=O)([O-])OP(=O)([O-])OC/C=C(/C)CC/C=C(/C)CC/C=C(/C)CC/C=C(/C)CC/C=C(/C)CC/C=C(/C)CC/C=C(/C)CC/C=C(/C)CC/C=C(\C)CC/C=C(\C)CCC=C(C)C)O[C@H](CO)[C@H](O)[C@@H]1O[C@H]1O[C@H](CO)[C@@H](O)[C@H](O)[C@@H]1O[C@H]1O[C@H](CO[C@H]2O[C@H](CO[C@@H]3O[C@H](CO)[C@@H](O)[C@H](O)[C@H]3O)[C@H](O[C@@H]3O[C@H](C(=O)[O-])[C@@H](O)[C@H](O)[C@H]3O)[C@H](O)[C@H]2O)[C@@H](O)[C@H](O)[C@@H]1O
- H(+) (MNXM1; mnx:PROTON), H, charge 1, SMILES [H+]
- beta-D-GlcA-(1->4)-alpha-D-Gal-(1->6)-alpha-D-Man-(1->2)-alpha-D-Man-(1->3)-alpha-D-GalNAc-PP-Und (MNXM1132767; metacycM:CPD-24150), C87H140NO33P2, charge -3, SMILES CC(=O)N[C@H]1[C@@H](OP(=O)([O-])OP(=O)([O-])OC/C=C(/C)CC/C=C(/C)CC/C=C(/C)CC/C=C(/C)CC/C=C(/C)CC/C=C(/C)CC/C=C(/C)CC/C=C(/C)CC/C=C(\C)CC/C=C(\C)CCC=C(C)C)O[C@H](CO)[C@H](O)[C@@H]1O[C@H]1O[C@H](CO)[C@@H](O)[C@H](O)[C@@H]1O[C@H]1O[C@H](CO[C@H]2O[C@H](CO)[C@H](O[C@@H]3O[C@H](C(=O)[O-])[C@@H](O)[C@H](O)[C@H]3O)[C@H](O)[C@H]2O)[C@@H](O)[C@H](O)[C@@H]1O
- UDP-alpha-D-glucose (MNXM1364019; chebi:58885), C15H22N2O17P2, charge -2, SMILES O=C1C=CN([C@@H]2O[C@H](COP(=O)([O-])OP(=O)([O-])O[C@H]3O[C@H](CO)[C@@H](O)[C@H](O)[C@H]3O)[C@@H](O)[C@H]2O)C(=O)N1
EC numbers: 2.4.1

The same reaction in each source database:
- MetaCyc RXN-22174: UDP-alpha-D-glucose + beta-D-GlcA-(1->4)-alpha-D-Gal-(1->6)-alpha-D-Man-(1->2)-alpha-D-Man-(1->3)-alpha-D-GalNAc-PP-Und => beta-D-Glc-(1->6)-[beta-D-GlcA-(1->4)]-alpha-D-Gal-(1->6)-alpha-D-Man-(1->2)-alpha-D-Man-(1->3)-alpha-D-GalNAc-PP-Und + UDP + H+
